A logical model

Compartments: cytosol

Species
- Cdc20: symbol S_1; initial 0; levels 0-1. APC/C activator protein CDC20 (Saccharomyces cerevisiae)
- CycE: symbol S_2; initial 0; levels 0-1. cdk2/Cyclin E (in mammals)
- E2F: symbol S_3; initial 0; levels 0-1
- CycB: symbol S_4; initial 0; levels 0-1
- UbcH10: symbol S_5; initial 0; levels 0-1. E2 ubiquitin conjugating enzyme UbcH10
- Rb: symbol S_6; initial 0; levels 0-1. Retinoblastoma 1 UniProt ID: P06400 Gene Name: RB1 Gene ID: 5925
- CycD: symbol S_7; initial 0; levels 0-1. CycD here stands for the whole cdk4/6-Cyclin D complex.
- Cdh1: symbol S_8; initial 0; levels 0-1. PC/C activator protein CDH1 (Saccharomyces cerevisiae) UniProt ID: P53197
- p27: symbol S_9; initial 0; levels 0-1. cyclin-dependent kinase inhibitor 2B (CDKN2B) UniProt Accession ID: P42772 cyclin-dependent kinase inhibitor 1A (CDKN1A) UniProt Accession ID: Q6FI05 cyclin-dependent kinase inhibitor 1B (CDKN1B) UniProt
- CycA: symbol S_10; initial 0; levels 0-1. cdk2/Cyclin A

Logical rules
- Cdc20: level 1 if S_4 = 1; otherwise 0
   inputs: CycB (activates)
   CycB activates Cdc20
- CycE: level 1 if S_3 = 1 and not (S_6 = 1); otherwise 0
   inputs: Rb (inhibits), E2F (activates)
   CycE is activated by E2F and not Rb [1].
- E2F: level 1 if S_9 = 1 and not (S_6 = 1 or S_4 = 1) or not (S_6 = 1 or S_9 = 1 or S_4 = 1 or S_10 = 1); otherwise 0
   inputs: Rb (inhibits), p27 (activates), CycB (inhibits), CycA (inhibits)
   Rb, CycA and CycB are all negative regulators. p27 is a positive regulator and is dominant over CycA [1].
- CycB: level 1 if not (S_8 = 1 or S_1 = 1); otherwise 0
   inputs: Cdc20 (inhibits), Cdh1 (inhibits)
   CycB is active in absence of its negative regulators: Cdc20 and Cdh1 [1].
- UbcH10: level 1 if S_10 = 1 and not (S_8 = 1) or S_1 = 1 and not (S_8 = 1) or S_5 = 1 and (S_8 = 1 and (S_1 = 1 or S_4 = 1 or S_10 = 1) or not (S_8 = 1)) or S_4 = 1 and not (S_8 = 1) or not (S_5 = 1 or S_1 = 1 or S_4 = 1 or S_10 = 1 or S_8 = 1); otherwise 0
   inputs: UbcH10 (activates), Cdc20 (activates), CycB (activates), CycA (activates), Cdh1 (dual effect)
   Ubc has one negative regulator: Cdh1. This negative regulator can be overcome if Ubc is already active and one of its substrates, either Cdc20, CycA or CycB are active [1].
- Rb: level 1 if S_9 = 1 and not (S_7 = 1 or S_4 = 1) or not (S_7 = 1 or S_9 = 1 or S_4 = 1 or S_10 = 1 or S_2 = 1); otherwise 0
   inputs: CycD (inhibits), p27 (activates), CycB (inhibits), CycA (inhibits), CycE (inhibits)
   Rb can be activated by two system conditions: when none of the cyclin's (A, B, D & E) are active, or when p27 is active and not cyclin D or cyclin B. Cyclin D and cyclin B are dominant negative regulators over the positive regulator of p27 [1].
- CycD: level 1 if S_7 = 1; otherwise 0
   inputs: CycD (activates)
   CycD activates itself and is in a constant "on" state in this model [1].
- Cdh1: level 1 if S_9 = 1 and not (S_4 = 1) or S_1 = 1 or not (S_1 = 1 or S_4 = 1 or S_9 = 1 or S_10 = 1); otherwise 0
   inputs: Cdc20 (activates), CycB (inhibits), p27 (activates), CycA (inhibits)
   The activity of Cdh1 requires the absence of CycB and CycA, which inhibit it by phosphorylation (Harper et al., 2002); Cdc20 further activates Cdh1. (Novak and Tyson,
- p27: level 1 if S_9 = 1 and not (S_7 = 1 or S_4 = 1 or S_10 = 1 and S_2 = 1) or not (S_7 = 1 or S_9 = 1 or S_4 = 1 or S_10 = 1 or S_2 = 1); otherwise 0
   inputs: CycD (inhibits), p27 (activates), CycB (inhibits), CycA (inhibits), CycE (activates)
   p27 is active in the absence of the cyclins; when p27 is already present, it blocks the action of CycE or CycA (but not both of them) by sequestration (Coqueret, 2003).
- CycA: level 1 if S_3 = 1 and not (S_1 = 1 or S_8 = 1 and S_5 = 1 or S_6 = 1) or S_10 = 1 and not (S_1 = 1 or S_8 = 1 and S_5 = 1 or S_6 = 1); otherwise 0
   inputs: Rb (inhibits), UbcH10 (activates), Cdc20 (inhibits), E2F (activates), CycA (activates), Cdh1 (inhibits)
   CycA is activated by itself, CycA, or E2F in the absence of its negative inhibitors. CycA's negative inhibitors are dominant over all positive regulators and are Cdc20, Rb, and a complex formed by Cdh1 and Ubc [1].

This is Mammalian Cell Cycle 2006 (SBML model, repository sysbio-bioinf/QuantumSTARProtocol).

Publication: PMID 16873462

Motivation: To understand the behaviour of complex biological regulatory networks, a proper integration of molecular data into a full-fledge formal dynamical model is ultimately required. As most available data on regulatory interactions are qualitative, logical modelling offers an interesting framework to delineate the main dynamical properties of the underlying networks. Results: Transposing a generic model of the core network controlling the mammalian cell cycle into the logical framework, we compare different strategies to explore its dynamical properties. In particular, we assess the respective advantages and limits of synchronous versus asynchronous updating assumptions to delineate the asymptotical behaviour of regulatory networks. Furthermore, we propose several intermediate strategies to optimize the computation of asymptotical properties depending on available knowledge. Availability: The mammalian cell cycle model is available in a dedicated XML format (GINML) on our website, along with our logical simulation software GINsim (http://gin.univ-mrs.fr/GINsim). Higher resolution state transitions graphs are also found on this web site (Model Repository page).